Organism: Klebsiella pneumoniae

Sub-pathway: L-histidine from 5-phospho-alpha-D-ribose 1-diphosphate
Step 1 of 9: ATP phosphoribosyltransferase, gene hisG, UniProt P05148, EC 2.4.2.17
  1-(5-phospho-beta-D-ribosyl)-ATP + diphosphate = 5-phospho-alpha-D-ribose 1-diphosphate + ATP [RHEA:18473]
  Cofactors: Mg(2+)
  Regulation: Feedback inhibited by histidine.
  Location: Cytoplasm
Step 2 of 9: Histidine biosynthesis bifunctional protein HisIE, gene hisI, UniProt O24714, EC 3.5.4.19, 3.6.1.31
  1-(5-phospho-beta-D-ribosyl)-ATP + H2O = 1-(5-phospho-beta-D-ribosyl)-5'-AMP + diphosphate + H(+) [RHEA:22828]
  1-(5-phospho-beta-D-ribosyl)-5'-AMP + H2O = 1-(5-phospho-beta-D-ribosyl)-5-[(5-phospho-beta-D-ribosylamino)methylideneamino]imidazole-4-carboxamide [RHEA:20049]
  Location: Cytoplasm
Step 3 of 9: Histidine biosynthesis bifunctional protein HisIE, gene hisI, UniProt O24714, EC 3.5.4.19, 3.6.1.31
  1-(5-phospho-beta-D-ribosyl)-ATP + H2O = 1-(5-phospho-beta-D-ribosyl)-5'-AMP + diphosphate + H(+) [RHEA:22828]
  1-(5-phospho-beta-D-ribosyl)-5'-AMP + H2O = 1-(5-phospho-beta-D-ribosyl)-5-[(5-phospho-beta-D-ribosylamino)methylideneamino]imidazole-4-carboxamide [RHEA:20049]
  Location: Cytoplasm

Pathway: L-histidine biosynthesis (amino-acid biosynthesis) in Klebsiella pneumoniae.
